1-palmitoyl-2-docosahexaenoyl-sn-glycero-3-phosphocholine
Mus musculus, Comparative Toxicogenomics Database, MeSH C033037

Interactions in context:
- FECH protein affects the abundance of 1-palmitoyl-2-docosahexaenoyl-sn-glycero-3-phosphocholine (PMID 29906468)
